# Levocarnitine (JAN/USP/INN)
KEGG drug D02176
Also called: L-Carnitine; Carnitor (TN)

Properties
- Formula: C7H15NO3
- Exact mass: 161.1052
- Mol weight: 161.20

Efficacy
- Replenisher (carnitine)

Diseases
- Primary systemic carnitine deficiency

Interactions
- Drug interaction

Classification
- Anatomical Therapeutic Chemical (ATC) classification > A ALIMENTARY TRACT AND METABOLISM > A16 OTHER ALIMENTARY TRACT AND METABOLISM PRODUCTS > A16A OTHER ALIMENTARY TRACT AND METABOLISM PRODUCTS > A16AA Amino acids and derivatives > A16AA01 Levocarnitine
- Therapeutic category of drugs in Japan > 3  Agents affecting metabolism > 39  Other agents affecting metabolism > 399  Miscellaneous > 3999  Others
- Risk category of Japanese OTC drugs > Third-class OTC drugs > Inorganic and organic chemicals > Carnitine
- New drug approvals in Japan [br08318.html] > Drugs with new active ingredients

Comment
- Same as: C00318
- Therapeutic category: 3999
- ATC code: A16AA01
- Chemical structure group: DG00143
- Product (DG00143): D02176<JP/US>

Cross-references
- CAS: 541-15-1
- PubChem: 7849237
- PDB-CCD: 152[PDBj]
- LigandBox: D02176
- NIKKAJI: J9.362I
